Organism: Homo sapiens
Source: CORUM
Cell line: MCF-7 cells; T47D cells
Purification: chromatin immunoprecipitation assay; fluorescence microscopy
Reference: PMID 19744932

Subunits (4):
- CTBP1 (C-terminal binding protein 1): C-terminal-binding protein 1
- LCOR (ligand dependent nuclear receptor corepressor): Ligand-dependent corepressor
- PGR (progesterone receptor): Progesterone receptor
- RBBP8 (RB binding protein 8, endonuclease): DNA endonuclease RBBP8

Complex: CTBP1-LCOR-PGR-RBBP8 complex
Formation of the CTBP1-LCOR-PGR-RBBP8 complex is ligand-dependent.
Synonyms: CTBP-LCOR-PGR-CTIP complex
Functions: nucleus; negative regulation of DNA-templated transcription; cellular response to progesterone stimulus
Drugs: Using luciferase reporter gene experiments in T47D cells, it was shown that progesterone increases the activity of the CTBP1-LCOR-PGR-RBBP8 complex (PMID: 19744932). However, CTBP1 and LCOR inhibit transactivation activity of the progesterone receptor.
